Scott2024 - Genome-scale metabolic model of Clostridium luticellarii (BioModels MODEL2411260001): Carbon fixation pathways in prokaryotes
Organism: Clostridium luticellarii
13 reactions and 14 genes.
The model assigns no subsystems; reactions are grouped by the KEGG pathway of their KEGG reaction, so a group may be only a fragment of its pathway.

1. Acetyl-CoA C-acetyltransferase (ACACT1r), EC 2.3.1.9
   2 Acetyl-CoA <-> Acetoacetyl-CoA + Coenzyme A  (cytosol)
   Rhea 21038, 21037; KEGG R00238; MetaNetX MNXR95194

2. 3-hydroxyacyl-CoA dehydrogenase (acetoacetyl-CoA) (HACD1), EC 1.1.1.35
   Acetoacetyl-CoA + H+ + Nicotinamide adenine dinucleotide - reduced <-> (S)-3-Hydroxybutanoyl-CoA + Nicotinamide adenine dinucleotide  (cytosol)
   Rhea 30801, 30802; KEGG R01975; MetaNetX MNXR100541

3. 3-hydroxyacyl-CoA dehydratase (3-hydroxybutanoyl-CoA) (ECOAH1), EC 4.2.1.150, 4.2.1.17, 4.2.1.55
   (S)-3-Hydroxybutanoyl-CoA <-> Crotonoyl-CoA + H2O  (cytosol)
   Rhea 26559, 26558; KEGG R03026; MetaNetX MNXR97883

4. Acetyl-CoA carboxylase (ACCOAC), EC 6.4.1.2
   Acetyl-CoA + ATP + Bicarbonate -> ADP + H+ + Malonyl CoA + Phosphate  (cytosol)
   Genes: CLJU_RS20735 [PRR85640.1] and CLJU_RS20740 [PRR85641.1] and CLJU_RS20745 [PRR85642.1] and CLJU_RS20755 [PRR85644.1]
   Rhea 11308, 11311; KEGG R00742; MetaNetX MNXR95219

5. Acetate kinase (ACKr), EC 2.7.2.15, 2.7.2.1
   Acetate + ATP <-> Acetyl phosphate + ADP  (cytosol)
   Genes: CLJU_RS06265 [PRR86419.1]
   Rhea 11354, 11355; KEGG R00315; MetaNetX MNXR95269

6. Phosphotransacetylase (PTAr), EC 2.3.1.8
   Acetyl-CoA + Phosphate <-> Acetyl phosphate + Coenzyme A  (cytosol)
   Genes: CLJU_RS06260 [PRR86420.1]
   Rhea 19521, 19523; KEGG R00230; MetaNetX MNXR103319

7. Formate-tetrahydrofolate ligase (FTHFLi), EC 6.3.4.3
   ATP + Formate + 5,6,7,8-Tetrahydrofolate <-> 10-Formyltetrahydrofolate + ADP + Phosphate  (cytosol)
   Genes: CLJU_RS18540 [PRR86975.1]
   Rhea 20221, 20223; KEGG R00943; MetaNetX MNXR99672

8. Methenyltetrahydrofolate cyclohydrolase (MTHFC), EC 3.5.4.9, 1.5.1.15
   H2O + 5,10-Methenyltetrahydrofolate <-> 10-Formyltetrahydrofolate + H+  (cytosol)
   Genes: CLJU_RS18535 [PRR86974.1]
   Rhea 23701, 23700; KEGG R01655; MetaNetX MNXR101748

9. Pyruvate carboxylase (PC), EC 6.4.1.1
   ATP + Bicarbonate + Pyruvate -> ADP + H+ + Oxaloacetate + Phosphate  (cytosol)
   Genes: CLJU_RS18410 [PRR86952.1]
   Rhea 20847, 20844; KEGG R00344; MetaNetX MNXR102391

10. Malate dehydrogenase (MDH), EC 1.1.1.37, 1.1.1.299
   L-Malate + Nicotinamide adenine dinucleotide <-> H+ + Nicotinamide adenine dinucleotide - reduced + Oxaloacetate  (cytosol)
   Genes: CLJU_RS12495 [PRR85912.1] or PRR86075.1
   Rhea 21432, 21433; KEGG R00342; MetaNetX MNXR101439

11. Pyruvate,phosphate dikinase. (PPDK), EC 2.7.9.1
   ATP + Phosphate + Pyruvate -> AMP + H+ + Phosphoenolpyruvate + Diphosphate  (cytosol)
   Genes: PRR84899.1
   Rhea 10758, 10756; KEGG R00206; MetaNetX MNXR103107

12. Methylenetetrahydrofolate dehydrogenase (NADP) (MTHFD), EC 1.5.1.5
   5,10-Methylenetetrahydrofolate + Nicotinamide adenine dinucleotide phosphate <-> 5,10-Methenyltetrahydrofolate + Nicotinamide adenine dinucleotide phosphate - reduced  (cytosol)
   Genes: PRR86973.1
   Rhea 22814, 22813; KEGG R01220; MetaNetX MNXR101749

13. Fumarase (FUM), EC 4.2.1.2
   Fumarate + H2O <-> L-Malate  (cytosol)
   Genes: CLJU_RS19990 [PRR86751.1]
   Rhea 12463, 12461; KEGG R01082; MetaNetX MNXR99705